Organism: Mus musculus

Receptors in cell-cell communication lists:
- Itga5 (Integrin alpha-5): listed by Cain 2020, Ding 2016, Yuzwa 2016
- Itga9 (Integrin alpha-9): listed by Cain 2020, Yuzwa 2016
- Itgav (Integrin alpha-V): listed by Cain 2020, Yuzwa 2016
- Itgb1 (Integrin beta-1): listed by Cain 2020, Yuzwa 2016
- Casp3 (Caspase-3): listed by Ding 2016
- Casp8 (Caspase-8): listed by Ding 2016
- Cd44 (CD44 antigen): listed by Cain 2020
- Itga4 (Integrin alpha-4): listed by Cain 2020
- Itgb3 (Integrin beta-3): listed by Yuzwa 2016
- Itgb5 (Integrin beta-5): listed by Yuzwa 2016
- Itgb6 (Integrin beta-6): listed by Yuzwa 2016
- S1pr1 (Sphingosine 1-phosphate receptor 1): listed by Cain 2020
- Vtn (Vitronectin): listed by Yuzwa 2016

Ligand: Sgpp1
Protein name: Sphingosine-1-phosphate phosphatase 1